MNXR154677: Transport of Androst-4-Ene-3, 17-Dione, Extracellular

Reaction: H(+) (MNXM1) [side 1] + ADP (MNXM40333) [side 1] + androst-4-ene-3,17-dione (MNXM730402) [side 2] + phosphate (MNXM9) [side 1] = ATP (MNXM3) [side 1] + androst-4-ene-3,17-dione (MNXM730402) [side 1] + H2O (WATER) [side 1]
Mass and charge balanced. Transport between compartments.
Compounds:
- H(+) (MNXM1; mnx:PROTON), H, charge 1, SMILES [H+]
- ADP (MNXM40333; chebi:456216), C10H12N5O10P2, charge -3, SMILES NC1=NC=NC2=C1N=CN2[C@@H]1O[C@H](COP(=O)([O-])OP(=O)([O-])[O-])[C@@H](O)[C@H]1O
- androst-4-ene-3,17-dione (MNXM730402; chebi:16422), C19H26O2, charge 0, SMILES C[C@]12CCC(=O)C=C1CC[C@@H]1[C@@H]2CC[C@]2(C)C(=O)CC[C@@H]12
- phosphate (MNXM9; chebi:43474), HO4P, charge -2, SMILES [H]OP(=O)([O-])[O-]
- ATP (MNXM3; chebi:30616), C10H12N5O13P3, charge -4, SMILES NC1=NC=NC2=C1N=CN2[C@@H]1O[C@H](COP(=O)([O-])OP(=O)([O-])OP(=O)([O-])[O-])[C@@H](O)[C@H]1O
- H2O (WATER; mnx:WATER), H2O, charge 0, SMILES [H]O[H]

The same reaction in each source database:
- BiGG ANDRSTNDNte (Transport of Androst-4-Ene-3, 17-Dione, Extracellular): ADP C10H12N5O10P2 [cytosol] + H+ [cytosol] + Phosphate [cytosol] + Androst-4-ene-3,17-dione [extracellular] = ATP C10H12N5O13P3 [cytosol] + H2O H2O [cytosol] + Androst-4-ene-3,17-dione [cytosol]
- VMH ANDRSTNDNte: Water [cytosol] + ATP [cytosol] + androst-4-ene-3,17-dione [cytosol] => h [cytosol] + ADP [cytosol] + hydrogenphosphate [cytosol] + androst-4-ene-3,17-dione [extracellular]
